Reaction: carbon-monoxide,water:ferredoxin oxidoreductase
KEGG reaction R07157

[Equation]
CO + H2O + 2 Oxidized ferredoxin <=> CO2 + 2 Reduced ferredoxin + 2 H+

[Compounds]
  H2O (C00001, H2O)
  CO2 (C00011, CO2)
  H+ (C00080, H)
  Reduced ferredoxin (C00138)
  Oxidized ferredoxin (C00139)
  CO (C00237, CO)

[Substrate-product pairs]
  CO2 / CO (RC02800)

[Pathways]
  Methane metabolism (map00680)
  Other carbon fixation pathways (map00720)
  Metabolic pathways (map01100)
  Microbial metabolism in diverse environments (map01120)
  Carbon metabolism (map01200)

[Modules]
  Reductive acetyl-CoA pathway (Wood-Ljungdahl pathway) (M00377)
  Acetyl-CoA pathway, CO2 => acetyl-CoA (M00422)

[Enzymes]
  1.2.99.3 Transferred to (EC 1.2.7.4)

[Orthologs]
  anaerobic carbon-monoxide dehydrogenase, CODH/ACS complex subunit alpha (cdhA, K00192)
  anaerobic carbon-monoxide dehydrogenase, CODH/ACS complex subunit epsilon (cdhB, K00195)
  anaerobic carbon-monoxide dehydrogenase iron sulfur subunit (cooF, K00196)
  anaerobic carbon-monoxide dehydrogenase catalytic subunit (cooS, acsA, K00198)

[Cross-references]
  RHEA: 21043
